Data on one enzyme class from the literature (BRENDA)

Kim, J.; Darley, D.; Selmer, T.; Buckel, W. Characterization of (R)-2-hydroxyisocaproate dehydrogenase and a family III coenzyme A transferase involved in reduction of L-leucine to isocaproate by Clostridium difficile (2006), Appl. Environ. Microbiol., 72, 6062-6069.
Organisms: Clostridioides difficile, Clostridioides difficile DSM 1296T
Natural substrates and products: 4-methylpentanoyl-CoA + (R)-2-hydroxy-4-methylpentanoate -> 4-methylpentanoate + (R)-2-hydroxy-4-methylpentanoyl-CoA (the enzyme participates in an L-leucine fermentation pathway) [Clostridioides difficile, Clostridioides difficile DSM 1296T]
Substrates and products: 4-methylpentanoyl-CoA + (R)-2-hydroxy-4-methylpentanoate -> 4-methylpentanoate + (R)-2-hydroxy-4-methylpentanoyl-CoA (the reaction proceeds via formation of a covalent anhydride intermediate between a conserved aspartate residue and the acyl group of the CoA thioester substrate. Other CoA thioesters, such as acetyl-CoA or butyryl-CoA, are not accepted as substrates. Unexpectedly, CoA transfers from chemically synthesized (E)-2-isocaprenoyl-CoA to (R)-2-hydroxyisocaproate or to isocaproate cand not be observed) [Clostridioides difficile, Clostridioides difficile DSM 1296T]
Inhibitors (-): hydroxylamine (after incubation with 200 mM hydroxylamine at pH 7.0 in the presence of 0.2 mM (R)-2-hydroxyisocaproyl-CoA and removal of the small molecules by gel filtration, the transferase sample shows 94% inactivation, while no inactivation is observed under the same conditions in the absence of (R)-2-hydroxyisocaproyl-CoA) [Clostridioides difficile]; NaBH4 (after incubation with 20 mM NaBH4 at pH 7.0 in the presence of 0.2 mM (R)-2-hydroxyisocaproyl-CoA and removal of the small molecules by gel filtration, the transferase sample shows 88% inactivation, while no inactivation is observed under the same conditions in the absence of (R)-2-hydroxyisocaproyl-CoA) [Clostridioides difficile]
Function: metabolism (the enzyme participates in an L-leucine fermentation pathway) [Clostridioides difficile]
Variants: D171A (the mutant enzyme is more than 2000-fold less active than the wild-type enzyme) [Clostridioides difficile]; D171N (the mutant enzyme is more than 2000-fold less active than the wild-type enzyme) [Clostridioides difficile]
Subunits: homodimer (2 * 43000, C-terminal Strep tag II fusion protein, SDS-PAGE) [Clostridioides difficile]
Molecular weight: 43000 Da (2 * 43000, C-terminal Strep tag II fusion protein, SDS-PAGE) [Clostridioides difficile]; 86000 Da (C-terminal Strep tag II fusion protein, gel filtration) [Clostridioides difficile]
Cloning: overexpresssion in Escherichia coli [Clostridioides difficile]

Enzyme: EC 2.8.3.24: (R)-2-hydroxy-4-methylpentanoate CoA-transferase.
BRENDA pathways: leucine metabolism
MetaCyc pathways: L-leucine degradation IV (reductive Stickland reaction)
Kim 2006, Names used: (R)-2-hydroxyisocaproate CoA transferase [Clostridioides difficile]; HadA [Clostridioides difficile]